As discussed so far in this section, the Au-induced rearrangement of propargyl acetates provides access to a diverse array of reaction pathways
Ligand Effects in Homogeneous Au Catalysis. David J. Gorin, et al. Chem Rev. ;108(8):3351-3378. PMC2754803, SF43

As discussed so far in this section, the Au-induced rearrangement of propargyl acetates provides access to a diverse array of reaction pathways. An alternate pathway to the [3,3]- and [2,3]-migrations discussed so far was exploited by Zhang for the synthesis 1,4-cyclohexadienes by cycloisomerization of 3-acetoxy-1,5-enynes (). The reaction of 217 to 220 is initiated by 6-exo-dig cyclization of the ester onto the alkyne to produce intermediate 218, rather than the typical 6-endo-dig addition. This is one of few examples where a vinyl Au intermediate (219) is proposed to react as a nucleophilic carbanion. Dichloro(pyridine-2-carboxylato)Au optimally catalyzed the reaction, which did not proceed in the presence of cationic Au(I) complexes.
